Pathway figure: miR-135b-regulation of JADE-1 inhibited the growth of cancer stem cells and tumors in PC via the AKT/mTOR pathway
Paper: Silencing of microRNA-135b inhibits invasion, migration, and stemness of CD24+CD44+ pancreatic cancer stem cells through JADE-1-dependent AKT/mTOR pathway. Jingyang Zhou, et al. Cancer Cell Int. 2020;20:134. PMC7183669, F9
Automatic matches of the figure's words to Homo sapiens gene names (unchecked): JADE1, MTOR, SOX2, NANOG

Caption: miR-135b-regulation of JADE-1 inhibited the growth of cancer stem cells and tumors in PC via the AKT/mTOR pathway. miR-135b could promote sphere-forming, cloning, invasion, migration, tumor formation of PCSCs in vivo. The mechanism may be performed through inhibiting JADE-1 and activating AKT/mTOR pathway, thus affecting the stemness of PCSCs and promoting tumor growth
